SUMO4: innate immunity interactions
Curated in InnateDB. Organism: Homo sapiens.

- SUMO4 physically associates with GSTP1 (physical association; GSTP1 DNA). coimmunoprecipitation, epithelial cell, embryonic kidney cell line, PMID 16236267